1-O-alkyl-3-acyl-sn-glycerol (cpd40839) in ModelSEED biochemistry

formula C4H6O4R2, charge 0; SMILES *OC[C@@H](O)COC(*)=O

ChEBI 77274

Formed in:
- H2O + 1-O-alkyl-2,3-diacyl-sn-glycerol <=> Carboxylic acid + 1-O-alkyl-3-acyl-sn-glycerol (rxn51994)
Consumed in:
- H2O + 1-O-alkyl-3-acyl-sn-glycerol <=> Carboxylic acid + 1-Alkyl-sn-glycerol (rxn51995)